# two-component system, sensor histidine kinase and response regulator FitF
KEGG ortholog K19616
Symbol: fitF
EC: 2.7.13.3

## Pathways
  Two-component system (map02020)

## Functional classification
  KEGG Orthology (KO) > Brite Hierarchies > Protein families: metabolism > Protein kinases
  KEGG Orthology (KO) > Brite Hierarchies > Protein families: signaling and cellular processes > Two-component system
  Enzymes > 2. Transferases > 2.7  Transferring phosphorus-containing groups > 2.7.13  Protein-histidine kinases > 2.7.13.3  histidine kinase
  Protein kinases > Histidine kinases > Other
  Two-component system > Other families > FitF-FitH (insecticidal toxin regulation)

## Cross-references
  COG: COG0642 COG0784
  GO: 0000155 0000156

## References
  Pechy-Tarr M et al. Molecular analysis of a novel gene cluster encoding an insect toxin in plant-associated strains of Pseudomonas fluorescens. Environ Microbiol 10:2368-86 (2008) doi:10.1111/j.1462-2920.2008.01662.x
  Kupferschmied P et al. Domain shuffling in a sensor protein contributed to the evolution of insect pathogenicity in plant-beneficial Pseudomonas protegens. PLoS Pathog 10:e1003964 (2014) doi:10.1371/journal.ppat.1003964
